RHEA:19549: orsellinate-depside hydrolase

Enzyme classification: EC 3.1.1.40, orsellinate-depside hydrolase
Equation: o-orsellinate depside + H2O = 2 orsellinate + H(+)
Left side:
- o-orsellinate depside [o-orsellinate depsidate(1−)]: CHEBI:57548; formula C16H13O7, charge -1; SMILES Cc1cc(OC(=O)c2c(C)cc(O)cc2O)cc(O)c1C(=O)[O-]
- H2O [water]: CHEBI:15377; formula H2O, charge 0; SMILES O
Right side:
- 2 x orsellinate [o-orsellinate]: CHEBI:16162; formula C8H7O4, charge -1; SMILES Cc1cc(O)cc(O)c1C(=O)[O-]
- H(+) [hydron]: CHEBI:15378; formula H, charge 1; SMILES [H+]
Reaction SMILES (left to right): CC1=C(C(=O)[O-])C(O)=CC(OC(=O)C2=C(C)C=C(O)C=C2O)=C1.[H]O[H]>>CC1=C(C(=O)[O-])C(O)=CC(O)=C1.CC1=C(C(=O)[O-])C(O)=CC(O)=C1.[H+]
Status: approved, chemically balanced.
Gene Ontology function: GO:0050160 orsellinate-depside hydrolase activity
Cross-references: MetaCyc ORSELLINATE-DEPSIDE-HYDROLASE-RXN; KEGG R00054

Literature: PMID:5116606
